Organism: Homo sapiens
Source: UniProt family, family

Members (10):
1. SLC35A1, SLC35A2, SLC35A3, SLC35A4, SLC35A5, SLC35B1, SLC35B2, SLC35B3, SLC35B4, TMEM241

Category: Nucleotide-sugar transporter